carbaryl degradation (MetaCyc pathway; reactions matched in BKMS-react)

- N-methylcarbamate hydrolase (EC 3.5.1.137): carbaryl + H2O = 1-naphthol + methylamine + CO2
   note: natural substrates
   ids: MetaCyc RXN-21085; BRENDA BS460160
-  (EC 1.14.13.M78): 1-naphthol + dioxygen + NADPH + H+ = naphthalene-1,2-diol + H2O + NADP+
   note: natural substrates
   ids: MetaCyc RXN-21086
-  (EC 1.14.13.M78): 1-naphthol + dioxygen + NADH + H+ = naphthalene-1,2-diol + H2O + NAD+
   note: natural substrates
   ids: MetaCyc RXN-21086_WOP
- 1,2-dihydroxynaphthalene dioxygenase (EC 1.13.11.56): naphthalene-1,2-diol + O2 = 2-hydroxy-2H-chromene-2-carboxylate
   note: multi-step reaction; natural substrates, multi-step reaction
   ids: KEGG R04117; MetaCyc RXN-8612; SABIO-RK 3841; BRENDA BR49141
- 2-hydroxychromene-2-carboxylate isomerase (EC 5.99.1.4); glutathione transferase (EC 2.5.1.18) [Homo sapiens GSTT2, GSTA1, GSTA2, GSTA3, GSTA4, GSTA5, GSTK1, GSTM1, GSTM2, GSTM3, GSTM4, GSTM5; Mus musculus Gsta1, Gsta2, Gsta3, Gsta4, Gstk1, Gstm1, Gstm2, Gstm3, Gstm4, Gstm5, Gstm6, Gstm7; Saccharomyces cerevisiae S288C GRX1, GRX2, GTT1, GTT2, GTO1, ECM4, GTO3; Escherichia coli K-12 gstA, gstB, yfcF; Arabidopsis thaliana DHAR1, DHAR2, DHAR3, DHAR4, P42769, GSTF2, GSTF3, GSTF4, GSTF5, GSTF6, GSTF7, GSTF8]: 2-hydroxy-2H-chromene-2-carboxylate = (3E)-4-(2-hydroxyphenyl)-2-oxobut-3-enoate
   note: natural substrates
   ids: KEGG R05137; MetaCyc RXNN-386; BRENDA BR49209
- trans-o-hydroxybenzylidenepyruvate hydratase-aldolase (EC 4.1.2.45): (3E)-4-(2-hydroxyphenyl)-2-oxobut-3-enoate + H2O = salicylaldehyde + pyruvate
   note: natural substrates
   ids: KEGG R05136; MetaCyc RXN-8615; BRENDA BR49207
-  (EC 1.2.1); succinate-semialdehyde dehydrogenase (NAD+) (EC 1.2.1.24) [Homo sapiens ALDH2, ALDH5A1; Mus musculus Aldh2, Aldh5a1; Escherichia coli K-12 puuC; Arabidopsis thaliana ALDH5F1]; benzaldehyde dehydrogenase (NAD+) (EC 1.2.1.28) [Homo sapiens ALDH1A1, ALDH1B1, ALDH3A1, ALDH3B1; Mus musculus Aldh1a1, Aldh1b1, Aldh3a1, Aldh3b1; Bacillus subtilis subsp. subtilis str. 168 yfmT]; aldehyde dehydrogenase (NAD+) (EC 1.2.1.3) [Homo sapiens ALDH1A1, ALDH1B1, ALDH3A2, ALDH3B2, ALDH7A1, ALDH9A1, ALDH2; Mus musculus Aldh1a1, Aldh1a7, Aldh1b1, Aldh3a2, Aldh3b2, Aldh3b3, Aldh7a1, Aldh9a1, Aldh2; Saccharomyces cerevisiae S288C ALD2, ALD3, HFD1; Arabidopsis thaliana ALDH22A1, ALDH2B4, ALDH2B7, ALDH2C4, ALDH3F1, ALDH3H1, ALDH3I1, ALDH7B4; Bacillus subtilis subsp. subtilis str. 168 ywdH, aldX, dhaS, aldY]; 4-hydroxybenzaldehyde dehydrogenase (NAD+) (EC 1.2.1.64) [Saccharomyces cerevisiae S288C HFD1]; salicylaldehyde dehydrogenase (EC 1.2.1.65): salicylaldehyde + NAD+ + H2O = salicylate + NADH + 2 H+
   note: natural substrates
   ids: KEGG R02941; MetaCyc 1.2.1.65-RXN; SABIO-RK 6946; BRENDA BR29421
Gene names in square brackets are Swiss-Prot proteins with that EC number.